1,6-anhydro-N-acetylmuramate degradation in Bacillus thuringiensis (strain Al Hakam)

Class: Amino-sugar metabolism

Member: Anhydro-N-acetylmuramic acid kinase, gene anmK (BALH_2195), UniProt A0RE53, EC 2.7.1.170
  1,6-anhydro-N-acetyl-beta-muramate + ATP + H2O = N-acetyl-D-muramate 6-phosphate + ADP + H(+) [RHEA:24952]
  Evidence for the pathway: by sequence model
